MNXR150635: raucaffrinoline:NADP+ oxidoreductase

Reaction: H(+) (MNXM1) + perakine (MNXM737693) + NADPH (MNXM738702) = NADP(+) (MNXM5) + raucaffrinoline (MNXM737770)
Mass and charge balanced.
EC numbers: 1.1.1.317 (perakine reductase)

The same reaction in each source database:
- KEGG R09806 (raucaffrinoline:NADP+ oxidoreductase): Raucaffrinoline + NADP+ <=> Perakine + NADPH + H+
- Rhea 31675: raucaffrinoline + NADP(+) = perakine + NADPH + H(+)
- ModelSEED rxn16647 (raucaffrinoline:NADP+ oxidoreductase; R09806; perakine reductase): NADP + Raucaffrinoline = NADPH + H+ + Perakine
